Tandospirone
KEGG drug group DG01306

Class
* Neuropsychiatric agent
* DG01483  5-HT1A-receptor agonist

Members
* D08561  Tandospirone (INN)
* D01992  Tandospirone citrate (JAN/USAN)  <JP>
